# Isoprenaline (INN)
KEGG drug D08090

Properties
Formula: C11H17NO3
Exact mass: 211.1208
Mol weight: 211.26

Efficacy
Bronchodilator, beta-Adrenergic receptor agonist

Targets
ADRB

Pathways of the targets
Calcium signaling pathway (hsa04020)
Neuroactive ligand-receptor interaction (hsa04080)
Adrenergic signaling in cardiomyocytes (hsa04261)

Metabolism
Enzyme: COMT

Class
Cardiovascular agent
DG01703  Cardiotonic
DG01699  Catecholamine cardiotonic
DG01456  Adrenergic receptor agonist
DG01455  beta-Adrenergic receptor agonist
DG01951  Catecholamine adrenergic receptor agonist
Metabolizing enzyme substrate
DG01592  COMT substrate

Classification
Anatomical Therapeutic Chemical (ATC) classification > C CARDIOVASCULAR SYSTEM > C01 CARDIAC THERAPY > C01C CARDIAC STIMULANTS EXCL. CARDIAC GLYCOSIDES > C01CA Adrenergic and dopaminergic agents > C01CA02 Isoprenaline
Anatomical Therapeutic Chemical (ATC) classification > R RESPIRATORY SYSTEM > R03 DRUGS FOR OBSTRUCTIVE AIRWAY DISEASES > R03A ADRENERGICS, INHALANTS > R03AB Non-selective beta-adrenoreceptor agonists > R03AB02 Isoprenaline
Anatomical Therapeutic Chemical (ATC) classification > R RESPIRATORY SYSTEM > R03 DRUGS FOR OBSTRUCTIVE AIRWAY DISEASES > R03C ADRENERGICS FOR SYSTEMIC USE > R03CB Non-selective beta-adrenoreceptor agonists > R03CB01 Isoprenaline
Drug groups > Cardiovascular agent > DG01703  Cardiotonic > DG01699  Catecholamine cardiotonic > DG00211  Isoprenaline
Drug groups > Cardiovascular agent > DG01456  Adrenergic receptor agonist > DG01455  beta-Adrenergic receptor agonist > DG00211  Isoprenaline
Drug groups > Cardiovascular agent > DG01951  Catecholamine adrenergic receptor agonist > DG00211  Isoprenaline
Drug groups > Metabolizing enzyme substrate > DG01592  COMT substrate > DG00211  Isoprenaline
Target-based classification of drugs > G Protein-coupled receptors > Rhodopsin family > Adrenaline > ADRB
Drug metabolizing enzymes and transporters [br08309.html] > Drug metabolizing enzymes

Comment
Catecholamine derivative
Same as: C07056
ATC code: C01CA02 R03AB02 R03CB01
Chemical structure group: DG00211
Product (DG00211): D01390<JP/US> D02150<JP>

Cross-references
CAS: 7683-59-2
PubChem: 96024780
ChEBI: 64317
LigandBox: D08090
J-GLOBAL: J28.477G
